Regulog: KglR - Rhizobiales
Species: Rhizobiales
Database: RegPrecise 3
Biological process: Sugar utilization
Regulator family: LacI
Regulator type: Transcription factor
Regulation mode: repressor
Genomes: Sinorhizobium meliloti 1021 (6 genes); Azorhizobium caulinodans ORS 571 (7 genes)
Most common sites: ATTTTAGATCGATCTAACTG, GTTTTAGATCGGTCTAAAAA

Regulated gene orthologs, most conserved first:
- Sma0079 (amino acid ABC transporter, inner membrane protein): 2 of 2 genomes (SMa0079, AZC_4405)
- Sma0081 (amino acid ABC transporter, inner membrane protein): 2 of 2 genomes (SMa0081, AZC_4406)
- Sma0082 (amino acid ABC transporter, substrate-binding protein): 2 of 2 genomes (SMa0082, AZC_4407)
- Sma0083 (amino acid ABC transporter, ATP-binding protein): 2 of 2 genomes (SMa0083, AZC_4408)
- PF00389 (D-isomer specific 2-hydroxyacid dehydrogenase, NAD-binding): 1 of 2 genomes (SMa0085)
- kglR (Transcriptional regulator, LacI family): 1 of 2 genomes (AZC_4404)
- dgoK (2-dehydro-3-deoxygalactonokinase (EC 2.7.1.58)): 1 of 2 genomes (AZC_4409)
- dgoA (2-dehydro-3-deoxyphosphogalactonate aldolase (EC 4.1.2.21)): 1 of 2 genomes (AZC_4410)
